MNXR188190: H4MPTGL atp

Reaction: 5,6,7,8-tetrahydromethanopterin + ATP + L-glutamate = 5,6,7,8-tetrahydrosarcinapterin + ADP + phosphate
Not balanced or not checked.
Compounds:
- 5,6,7,8-tetrahydromethanopterin (MNXM1103755; biggM:h4mpt)
- ATP (MNXM3; chebi:30616), C10H12N5O13P3, charge -4, SMILES NC1=NC=NC2=C1N=CN2[C@@H]1O[C@H](COP(=O)([O-])OP(=O)([O-])OP(=O)([O-])[O-])[C@@H](O)[C@H]1O
- L-glutamate (MNXM741173; chebi:29985), C5H8NO4, charge -1, SMILES [NH3+][C@@H](CCC(=O)[O-])C(=O)[O-]
- 5,6,7,8-tetrahydrosarcinapterin (MNXM1462; chebi:59924), C35H48N7O19P, charge -4, SMILES C[C@@H]1NC2=C(N[C@H]1[C@@H](C)NC1=CC=C(C[C@H](O)[C@H](O)[C@H](O)CO[C@H]3O[C@H](COP(=O)([O-])O[C@@H](CCC(=O)[O-])C(=O)N[C@@H](CCC(=O)[O-])C(=O)[O-])[C@@H](O)[C@H]3O)C=C1)C(=O)NC(N)=N2
- ADP (MNXM40333; chebi:456216), C10H12N5O10P2, charge -3, SMILES NC1=NC=NC2=C1N=CN2[C@@H]1O[C@H](COP(=O)([O-])OP(=O)([O-])[O-])[C@@H](O)[C@H]1O
- phosphate (MNXM9; chebi:43474), HO4P, charge -2, SMILES [H]OP(=O)([O-])[O-]
EC numbers: 6.3.2.33 (tetrahydrosarcinapterin synthase)

The same reaction in each source database:
- BiGG H4MPTGL_atp (H4MPTGL atp): ADP C10H12N5O10P2 + H+ + Phosphate + Tetrahydrosarcinapterin = ATP C10H12N5O13P3 + L-Glutamate + 5,6,7,8-tetrahydromethanopterin
